Cellular Organization and Cytoskeletal Regulation of the Hippo Signaling Network
Cellular Organization and Cytoskeletal Regulation of the Hippo Signaling Network. Shuguo Sun, et al. Trends Cell Biol. ;26(9):694-704. PMC4993636, Figure 2

A) Localization of core components in Drosophila epithelia. Under conditions of low Hippo pathway activity (left), Wts is associated with its inhibitor, Jub, at adherens junctions (AJ), and Hpo is predominantly cytoplasmic, while Yki is nuclear. Under conditions of high Hippo pathway activity, Wts localizes with Ex at the marginal zone (MZ), and Hpo is recruited to Sav, causing Yki to be cytoplasmic. B) Localization of core components in 32 cell mouse blastocysts. In outer TE cells, Hippo signaling is low, YAP is nuclear, and Amot is localized to the apical membrane. This is presumed to prevent the formation of a LATS activation complex, although the localization of LATS proteins has not been determined in this tissue. In inner ICM cells, Hippo signaling is high, YAP is cytoplasmic, and Motins (Amot) are localized to cell-cell junctions, where, together with Merlin/NF2, they promote phosphorylation and activation of LATS [].

Automatic matches of the figure's words to Homo sapiens gene names (unchecked): AMOT, MOBP, PATJ
